ITGB2
Type: protein
Organism: Homo sapiens
Identifier: P05107
Protein name: Integrin beta-2

Targets:
1. ITGB2 up-regulates the activity of PTK2 (indirect). PMID 15688067
2. ITGB2 is a component of AD/b2 integrin (complex). PMID 16988024
3. ITGB2 is a component of AL/b2 integrin (complex). PMID 16988024
4. ITGB2 is a component of AM/b2 integrin (complex). PMID 16988024
5. ITGB2 is a component of AX/b2 integrin (complex). PMID 16988024
6. ITGB2 is a component of Av/b2 integrin (complex). PMID 16988024